Compound: Avermectin B2a
KEGG compound C11975

## Properties
  Formula: C48H74O15
  Exact mass: 890.5028
  Mol weight: 891.09

## Reactions
  Avermectin B2a monosaccharide + dTDP-L-oleandrose <=> Avermectin B2a + dTDP (R06485, EC 2.4.1.-)

## Pathways
  Biosynthesis of 12-, 14- and 16-membered macrolides (map00522)

## Classification
  Lipids > PK  Polyketides > PK04 Macrolides and lactone polyketides

## Cross-references
  CAS: 65195-57-5
  PubChem: 14136
  ChEBI: 29540
  LIPIDMAPS: LMPK04000022
  KNApSAcK: C00016540
  NIKKAJI: J33.376J
